Reaction: Geranylgeranyl diphosphate <-> Diphosphate + Taxa-4(5),11(12)-diene (SABIO-RK)

Taxus brevifolia: taxadiene synthase (EC 4.2.3.17), TDC1 (Q41594). Source: Exploring the Influence of Domain Architecture on the Catalytic Function of Diterpene Synthases (PMID 28362483).
  Geranylgeranyl diphosphate => Diphosphate + Taxa-4(5),11(12)-diene; rate law Michaelis-Menten; recombinant; 22 °C; Km(Geranylgeranyl diphosphate) 2.9e-06 M, concentration(Geranylgeranyl diphosphate) 0 to 1.5e-05 M, kcat/Km(Geranylgeranyl diphosphate) 5.5e+04 M^-1 s^-1, kcat 0.16 s^-1
  Geranylgeranyl diphosphate => Taxa-4(5),11(12)-diene + Diphosphate